Organism: Homo sapiens
Source: CollecTRI
Content: signed transcription factor to target gene interactions collected from curated and text-mined resources

Activated targets (1):
- LNPEP (leucyl and cystinyl aminopeptidase): SIGNOR; PMID 15894523

Transcription factor: IKZF5 (IKAROS family zinc finger 5)
